Cytochrome-C-red (cpd18074) in ModelSEED biochemistry

formula C42H42FeN8O8R4S2, charge -2

Formed in:
- Ubiquinol-8 [inside] + Cytochrome-C-ox [inside] <=> 2 H+ [outside] + Ubiquinone-8 [inside] + Cytochrome-C-red [inside] (rxn14412)
- Menaquinol 8 [inside] + Cytochrome-C-ox [inside] <=> 2 H+ [outside] + Menaquinone 8 [inside] + Cytochrome-C-red [inside] (rxn14414)
- 4 H2 [outside] + 4 Cytochrome-C-ox [inside] <=> 8 H+ [outside] + 4 Cytochrome-C-red [inside] (rxn48577)
- Cytochrome-C-ox + Reduced-Rusticyanins <=> Cytochrome-C-red + Oxidized-Rusticyanins (rxn48582)
- 5 H2O [inside] + H2S2O3 [inside] + 4 Cytochrome-C-ox [inside] <=> 2 Sulfate [inside] + H+ [inside] + 10 H+ [outside] + 4 Cytochrome-C-red [inside] (rxn48583)
- 2 H2S2O3 + Cytochrome-C-ox <=> 2 H+ + Tetrathionate + Cytochrome-C-red (rxn48585)
- 10 H2O [inside] + Tetrathionate [inside] + 7 Cytochrome-C-ox [inside] <=> 4 Sulfate [inside] + 20 H+ [outside] + 7 Cytochrome-C-red [inside] (rxn48586)
Consumed in:
- 0.5 O2 [inside] + 4 H+ [inside] + 3 Cytochrome-C-red [inside] <=> H2O [inside] + 2 H+ [outside] + 3 Cytochrome-C-ox [inside] (rxn14415)
- 0.5 O2 [inside] + 6 H+ [inside] + Cytochrome-C-red [inside] <=> H2O [inside] + 4 H+ [outside] + Cytochrome-C-ox [inside] (rxn14416)
- 3 H+ [outside] + Nitrate [inside] + Cytochrome-C-red [inside] <=> H2O [inside] + Nitrite [inside] + Cytochrome-C-ox [inside] (rxn14427)
- H2O + NO + Cytochrome-C-red <=> H+ + Nitrite + Cytochrome-C-ox (rxn14428)
- H+ + APS + Cytochrome-C-red <=> AMP + Sulfite + Cytochrome-C-ox (rxn48578)
- 6 H+ + Sulfite + 3 Cytochrome-C-red <=> 3 H2O + H2S + 3 Cytochrome-C-ox (rxn48579)
- 2 O2 + 8 H+ + 4 Cytochrome-C-red <=> 4 H2O + 4 Cytochrome-C-ox (rxn48584)